Mechanism of therapy induced senescence (TIS) in CRC
Cellular senescence in colorectal cancer: its occurrence, effect and therapy. Yabing Liang, et al. Front Oncol. 2025;15(NA). PMC12394479, F1

The mechanism of therapy induced senescence (TIS) in CRC. The therapeutic pressure of conventional chemotherapy, radiotherapy and targeted therapies can induce cell persistent DNA damage, which causes DDR and other stresses of DNA, then leading to the activation of p53-p21 or p16-Rb pathway, inhibiting the dephosphorylation of Rb, resulting in the inhibition of cell cycle and cell senescence

Possible Homo sapiens genes, matched automatically to the figure's text: CDK4, CDK6, CDK2, MLN, PLK1
